HTLV-1 Tax to NFKB signaling pathway
KEGG network element N00504, Homo sapiens
Type: Pathogen

[Definition]
TAX -> IKK -> NFKBIA -> NFKB

[Steps]
Step 1: TAX (tax) activates IKK (CHUK+IKBKB+IKBKG).
Step 2: IKK acts upstream of NFKBIA.
Step 3: NFKBIA acts upstream of NFKB (NFKB1+RELA).

[Perturbants]
  K21857 (TAX)  tax; HTLV protein Tax-1

[Genes]
  CHUK; conserved helix-loop-helix ubiquitous kinase (GeneID 1147)
  IKBKB; inhibitor of nuclear factor kappa B kinase subunit beta (GeneID 3551)
  IKBKG; inhibitor of nuclear factor kappa B kinase subunit gamma (GeneID 8517)
  NFKBIA; NFKB inhibitor alpha (GeneID 4792)
  NFKB1; nuclear factor kappa B subunit 1 (GeneID 4790)
  RELA; RELA proto-oncogene, NF-kB subunit (GeneID 5970)

[Network maps]
  TNF signaling (nt06516)
  TNF signaling (cancer) (nt06223)
  Human T-cell leukemia virus 1 (HTLV-1) (nt06160)

[Pathways]
  Human T-cell leukemia virus 1 infection (hsa05166)

[Diseases]
  Adult T-cell leukemia (H00009)

[References]
  Harhaj EW and Harhaj NS. Mechanisms of persistent NF-kappaB activation by HTLV-I tax. IUBMB Life 57:83-91 (2005) doi:10.1080/15216540500078715
  Boxus M et al. The HTLV-1 Tax interactome. Retrovirology 5:76 (2008) doi:10.1186/1742-4690-5-76
  Geleziunas R et al. Human T-cell leukemia virus type 1 Tax induction of NF-kappaB involves activation of the IkappaB kinase alpha (IKKalpha) and IKKbeta cellular kinases. Mol Cell Biol 18:5157-65 (1998) PMID:9710600
  Sun SC and Yamaoka S. Activation of NF-kappaB by HTLV-I and implications for cell transformation. Oncogene 24:5952-64 (2005) doi:10.1038/sj.onc.1208969
